Organism: Homo sapiens
Source: Almen2009, classes

Members (4):
- MEGF10, MEGF11, PEAR1, SCARF1

Category: Class_F;SCAR